Organism: Homo sapiens

Complexes listed under this subunit:
- [this subunit] x2 [PDB; PDB:5nw9, PDB:1rff, PDB:6n0o, PDB:8uzz, PDB:6djf, PDB:6dhu, PDB:8uv1, PDB:6n0d]

Subunit: TDP1